AMP biosynthesis via de novo pathway in Christiangramia forsetii (strain DSM 17595 / CGMCC 1.15422 / KT0803) (Gramella forsetii)

Class: Purine metabolism

Sub-pathway: AMP from IMP
Step 1 of 2: Adenylosuccinate synthetase, gene purA (GFO_0776), UniProt A0LZF7, EC 6.3.4.4
  IMP + L-aspartate + GTP = N(6)-(1,2-dicarboxyethyl)-AMP + GDP + phosphate + 2 H(+) [RHEA:15753]
  Cofactors: Mg(2+)
  Location: Cytoplasm
  Function: Plays an important role in the de novo pathway of purine nucleotide biosynthesis. Catalyzes the first committed step in the biosynthesis of AMP from IMP.
  Evidence for the pathway: by sequence model
